MNXR173343: Trihexosylceramide galactohydrolase

Reaction: beta-D-galactose (MNXM112) + LacCer (MNXM732114) = Trihexosylceramide (MNXM1371201) + H2O (WATER)
Not balanced or not checked.
Compounds:
- beta-D-galactose (MNXM112; chebi:27667), C6H12O6, charge 0, SMILES OC[C@H]1O[C@@H](O)[C@H](O)[C@@H](O)[C@H]1O
- LacCer (MNXM732114; seedM:cpd00947), C31H56NO13*, charge 0, SMILES [*]C(=O)N[C@@H](CO[C@@H]1O[C@H](CO)[C@@H](O[C@@H]2O[C@H](CO)[C@H](O)[C@H](O)[C@H]2O)[C@H](O)[C@H]1O)[C@H](O)/C=C/CCCCCCCCCCCCC
- Trihexosylceramide (MNXM1371201; seedM:cpd02885), C37H66NO18*, charge 0, SMILES [*]C(=O)N[C@@H](CO[C@@H]1O[C@H](CO)[C@@H](O[C@@H]2O[C@H](CO)[C@H](O[C@H]3O[C@H](CO)[C@H](O)[C@H](O)[C@H]3O)[C@H](O)[C@H]2O)[C@H](O)[C@H]1O)[C@H](O)/C=C/CCCCCCCCCCCCC
- H2O (WATER; mnx:WATER), H2O, charge 0, SMILES [H]O[H]
EC numbers: 3.2.1.22 (alpha-galactosidase)

The same reaction in each source database:
- ModelSEED rxn15415 (Trihexosylceramide galactohydrolase; R03618): H2O + Trihexosylceramide = beta D-Galactose + LacCer
